RQT4 (SGD:S000001731)
Organism: Saccharomyces cerevisiae S288C
Type: Gene Ontology causal activity model

Annotated activities:
- RQT4 acts in GO:7770113 [PMID 36627279]
- RQT4 has zinc ion binding [PMID 30358795]
Other statements:
- RQT4 (located in cytoplasm) [PMID 14562095]
- RQT4 (located in mitochondrion) [PMID 14576278]
- RQT4 (located in mitochondrion) [PMID 16823961]